Desoxycorticosterone signalling
Organism: Homo sapiens
Source: CellChatDB v2

Ligand -> receptor pairs (+ joins subunits):
1. DOC (made or released through CYP21A2) -> NR3C2 (non-protein signaling)

Ligand-side genes: CYP21A2 (Steroid 21-hydroxylase)
Receptor genes: NR3C2 (Mineralocorticoid receptor)